luteolinidin 5-O-glucoside biosynthesis

3 reactions in ModelSEED biochemistry, ordered through shared intermediates.

1. (2S)-flavan-4-ol:NADP+ 4-oxidoreductase (rxn03352): NADP + Luteoforol <=> NADPH + H+ + Eriodictyol. EC 1.1.1.234; dG'0 2.1 +/- 0.4 kcal/mol (eQuilibrator)
2. luteoforol oxygenase (rxn47737): O2 + 2-Oxoglutarate + Luteoforol => 2 H2O + CO2 + Succinate + Luteolinidin
3. unnamed reaction (rxn41838): UDP-glucose + Luteolinidin => UDP + H+ + luteolinidin 5-O-glucoside. dG'0 -18.4 +/- 0.5 kcal/mol (eQuilibrator)

Classes: Anthocyanin Biosynthesis; Flavonoid Biosynthesis; Phenylpropanoid Derivative Biosynthesis; Secondary Metabolite Biosynthesis